MetaCyc pathway: kauralexin biosynthesis

11 reactions in ModelSEED biochemistry, ordered through shared intermediates.

1. rxn01490 | ent-Copalyl-diphosphate lyase | Geranylgeranyl diphosphate => Copalyl diphosphate | EC 5.5.1.13
2. rxn03452 | ent-Copalyl-diphosphate diphosphate-lyase | Copalyl diphosphate <=> PPi + ent-Kaurene | EC 4.2.3.19
3. rxn23034 | RXN-12599.c | NADPH + O2 + H+ + ent-Kaurene => H2O + NADP + ent-kauran-17-oate | EC 1.14.13.-
4. rxn23032 | RXN-12597.c | NADPH + O2 + ent-kauran-17-oate => H2O + NADP + H+ + ent-kaur-19-al-17-oate | EC 1.14.13.-
5. rxn23033 | RXN-12598.c | NADPH + O2 + ent-kaur-19-al-17-oate => H2O + NADP + ent-kauran-17,19-dioate | EC 1.14.13.-
6. rxn16741 | ent-copalyl-diphosphate diphosphate-lyase (cyclizing, ent-isokaurene-forming) | Copalyl diphosphate <=> PPi + ent-Isokaurene | EC 4.2.3.103
7. rxn23037 | RXN-12602.c | NADPH + O2 + H+ + ent-Isokaurene => H2O + NADP + ent-kaur-15-en-17-oate | EC 1.14.13.-
8. rxn23035 | RXN-12600.c | NADPH + O2 + ent-kaur-15-en-17-oate => H2O + NADP + H+ + ent-kaur-15-en-19-al-17-oate | EC 1.14.13.-
9. rxn23036 | RXN-12601.c | NADPH + O2 + ent-kaur-15-en-19-al-17-oate => H2O + NADP + ent-kaur-15-en-17,19-dioate | EC 1.14.13.-
10. rxn45842 | unnamed reaction | O2 + ent-kauran-17-oate => H2O + ent-kaur-19-al-17-oate
11. rxn46216 | unnamed reaction | O2 + ent-kaur-15-en-17-oate => H2O + ent-kaur-15-en-19-al-17-oate

Classes: Terpenoid Phytoalexin Biosynthesis; Phytoalexin Biosynthesis; Diterpenoid Biosynthesis; Terpenoid Biosynthesis; Secondary Metabolite Biosynthesis

Contains: ent-kaurene biosynthesis I